A mathematical model

Component uninfected_CD4
  values: mu_T = 0.02 per day, r = 0.03 per day, T_max = 1500 per micro L, s_0 = 10 per micro L day, theta = 1 per micro L, T = 1000 per micro L
  d(T)/dtime = s_V - mu_T * T + r * T * (1 - (T + T_1) / T_max) - k_1 * V * T - k_1_ * V_ * T
  s_V = s_0 * theta / (theta + V)
Component latently_infected_CD4
  values: k_2 = 0.017 per day, T_1 = 0 per micro L
  d(T_1)/dtime = k_1 * V * T + k_1_ * V_ * T - mu_T * T_1 - k_2 * T_1
Component actively_infected_CD4
  values: k_1D = 2.4e-05 micro L per day, mu_b = 0.24 per day, T_2 = 0 per micro L
  d(T_2)/dtime = k_2 * T_1 - k_1D * D * T_2 - mu_b * T_2
Component actively_coinfected_CD4
  values: k_s = 0.48 per day, mu_bD = 0.12 per day, T_D2 = 0 per micro L
  d(T_D2)/dtime = k_1D * D * T_2 - k_s * T_D2 - mu_bD * T_D2
Component stably_coinfected_CD4
  values: mu_TD = 0.02 per day, T_D1 = 0 per micro L
  d(T_D1)/dtime = k_s * T_D2 - mu_TD * T_D1
Component DIV
  values: mu_D = 0.76 per day, t_DIV = 2557 day, D_ode = 0 per micro L, D_0 = 0.1 per micro L
  D = {0 if time < t_DIV; otherwise D_ode}
  d(D_ode)/dtime = {D_0 / t_DIV if time < t_DIV; otherwise N_D_t * mu_bD * T_D2 + pi_D_t * T_D1 - mu_D * D_ode}
  N_D_t = 0.2 * N_t
  pi_D_t = 0.5 * mu_b * N_t
Component HIV1
  values: k_1 = 2.4e-05 micro L per day, mu_V = 2.4 per day, V = 0.001 per micro L
  d(V)/dtime = N_t * mu_b * T_2 + N_2_t * mu_bD * T_D2 - k_1 * V * T - mu_V * V
  N_2_t = 0.1 * N_t
Component hybrid_HIV1
  values: k_1_ = 2.4e-07 micro L per day, V_ = 0 per micro L
  d(V_)/dtime = N_t_ * mu_bD * T_D2 + pi_t_ * T_D1 - mu_V * V_ - k_1_ * T * V_
  N_t_ = 0.1 * N_t
  pi_t_ = 0.01 * mu_b * N_t
Component production_function
  values: N_0 = 300, gamma = 25, t_c = 7305 day
  N_t = N_0 * (1 + gamma * time^2 / (time^2 + t_c^2))
Component cell_population
  T_tot = T + T_1 + T_2 + T_D2 + T_D1

This is Modeling defective interfering virus therapy for AIDS: conditions for DIV survival (CellML model, repository ModelEngineering/ExplorerSB).

Publication: PMID 7881191

This model has been built with the differential expressions in Nelson and Perelson's 1995 paper for the model with DIV interference (equations 1-3, and 7-13). This file is known to run in OpenCell and COR, and uses the parameters values in Tables 1, 2, and 3 of the paper. One of the units (for the variable theta) has been changed from micro_L (in the paper), to per_micro_L, to be dimensionally consistent. Parameters in years are represented in day equivalents. In order to model the inoculum of DIV (an ODE that must have an initial condition at a certain time), a function was created to get the value up to the initial condition, then swapped out via a piecewise.
ABSTRACT: The administration of a genetically engineered defective interfering virus (DIV) that interferes with HIV-1 replication has been proposed as a therapy for HIV-1 infection and AIDS. The proposed interfering virus, which is designed to superinfect HIV-1 infected cells, carries ribozymes that cleave conserved regions in HIV-1 RNA that code for the viral envelope protein. Thus DIV infection of HIV-1 infected cells should reduce or eliminate viral production by these cells. The success of this therapeutic strategy will depend both on the intercellular interaction of DIV and HIV-1, and on the overall dynamics of virus and T cells in the body. To study these dynamical issues, we have constructed a mathematical model of the interaction of HIV-1, DIV, and CD4+ cells in vivo. The results of both mathematical analysis and numerical simulation indicate that survival of the engineered DIV purely on a peripheral blood HIV-1 infection is unlikely. However, analytical results indicate that DIV might well survive on HIV-1 infected CD4+ cells in lymphoid organs such as lymph nodes and spleen, or on other HIV-1 infected cells in these organs.
The original paper reference is cited below:
Modeling defective interfering virus therapy for AIDS: conditions for DIV survival, Nelson G, Perelson A, 1995, Mathematical Biosciences, 125, 127-153. PubMed ID: 7881191